Mitochondrial pathway: Mitochondrial  Matrix
Species: Mus musculus
Database: MitoCarta3.0 (Rath et al. 2021, PMID:33174596)
Parent terms: is a MitoCarta3.0 mitochondrial proteome

Members (1):
- Mief1 (mitochondrial elongation factor 1)
